Target: MOK
Organism: Homo sapiens
Identifier: Q9UQ07
Protein name: MAPK/MAK/MRK overlapping kinase

Regulation collected from pathway and interaction resources:
1. HMGB1 (High mobility group protein B1) activates MOK [AlzPathway, KEGG; PMID 19388207]
2. AR (Androgen receptor) regulates transcription of MOK [HTRIdb; PMID 20610535]
3. CDX2 (Homeobox protein CDX-2) induces transcription of MOK [ExTRI, NTNU.Curated; PMID 15327990]
4. Binding partners, no direction known: JUN [KEGG]; NFKB1 [KEGG]

Intercellular roles and location: intracellular, receptor